HiJAKing the Epigenome in Leukemia and Lymphoma
HiJAKing the Epigenome in Leukemia and Lymphoma. Amanda C. Drennan, et al. Leuk Lymphoma. ;58(11):2540-2547. PMC5764090, F2

In primary mediastinal B-cell lymphoma (PMBL) and Hodgkin lymphoma (HL) (top panel), autocrine IL-13 signaling and chromosome 9p24 amplification result in JAK2 constitutive activation. In addition to STAT6 phosphorylation, JAK2 can also phosphorylate tyrosine 41 of the histone H3 (H3Y41) and subsequently leads to euchromatic gene transcription. JAK2 target genes that are induced for expression through this non-canonical mechanism include JAK2 itself, the other 9p24 amplicon genes JMJD2C, PD-L1 and PD-L2, and many oncogenic genes such as MYC. Thus, persistent expression of these genes promotes cancer cell survival and proliferation or evades tumor immunity. In activated B cell-like diffuse large B-cell lymphoma (ABC DLBCL) (bottom panel), JAK1 is constitutively activated by autocrine production of IL-6 and/or IL-10, which results from MYD88 mutations (mainly L265P) and other NF-κB activation mechanisms. Activated JAK1 regulates gene expression through both the canonical STAT3 pathway (Li Lu, unpublished data) and the non-canonical chromatin modification mechanism to promote cell survival and proliferation, as well as modulate the tumor microenvironment (see details in the text).

Candidate Homo sapiens genes, from OCR of the figure and alias matching: JAK2, IL4R, MYC, JAK1, MYD88, STAT3, NFKB2, NFKBIA, IRF4, EGR1, NFKBIZ, SOCS3, BATF, BCL2A1, SGK1, JUN
